microRNA: rno-miR-363-5p
Species: Rattus norvegicus
Database: miRTarBase
Content: experimentally tested microRNA to target interactions; genes are those of the organism named

Repressed targets with strong evidence (1):
- Hmgcs2 (3-hydroxy-3-methylglutaryl-CoA synthase 2): Luciferase reporter assay, Western blotting, qRT-PCR, in vitro cullelar assays (site GCUUCCACUUAAAAUUCCACCCA); PMID 38477658
